# Otonecine
KEGG compound C10356
Also called: (1R,4beta,7abeta)-2,3,5,7a-Tetrahydro-1,7a-dihydroxy-7-(hydroxymethyl)-4-methyl-1H-pyrrolizin-4-ium

[Properties]
- Formula: C9H15NO3
- Exact mass: 185.1052
- Mol weight: 185.22

[Classification]
- Phytochemical compounds > Alkaloids > Alkaloids derived from ornithine > Pyrrolizidine alkaloids

[Cross-references]
- CAS: 6887-34-9
- PubChem: 12542
- ChEBI: 7804
- KNApSAcK: C00002103
- NIKKAJI: J14.046E
